# arabinan degradation locus of termite gut metagenome (PUL0218)

Experimentally studied polysaccharide utilization locus (dbCAN-PUL).
Substrate: arabinan
Direction: degradation
Organism: termite gut metagenome
Genome: HF548278.1, 1-41173
Loci: BN138_163-BN138_186
Evidence: enzyme activity assay
PMID: 25304507
CAZyme families: GH146|GH97,GH43_4,GH51_1,GH51_2|GH43_29
Paper: Investigating the function of an arabinan utilization locus isolated from a termite gut community. 25304507, Appl Environ Microbiol. 2015 Jan;81(1):31-9. doi: 10.1128/AEM.02257-14. Epub 2014 Oct 10.

Biocatalysts are essential for the development of bioprocesses efficient for plant biomass degradation. Previously, a metagenomic clone containing DNA from termite gut microbiota was pinpointed in a functional screening that revealed the presence of arabinofuranosidase activity. Subsequent genetic and bioinformatic analysis revealed that the DNA fragment belonged to a member of the genus Bacteroides and encoded 19 open reading frames (ORFs), and annotation suggested the presence of hypothetical transporter and regulator proteins and others involved in the catabolism of pentose sugar. In this respect and considering the phenotype of the metagenomic clone, it was noted that among the ORFs, there are four putative arabinose-specific glycoside hydrolases, two from family GH43 and two from GH51. In this study, a thorough bioinformatics analysis of the metagenomic clone gene cluster has been performed and the four aforementioned glycoside hydrolases have been characterized. Together, the results provide evidence that the gene cluster is a polysaccharide utilization locus dedicated to the breakdown of the arabinan component in pectin and related substrates. Characterization of the two GH43 and the two GH51 glycoside hydrolases has revealed that each of these enzymes displays specific catalytic capabilities and that when these are combined the enzymes act synergistically, increasing the efficiency of arabinan degradation.

Genes in order:

BN138_163, 2-265 (-): hypothetical protein
BN138_164, 492-2036 (-): CAZyme, GH51_1
BN138_165, 2048-5851 (-): CAZyme, GH146 + GH97
BN138_166, 5848-7506 (-): putative ribulokinase
BN138_167, 7508-9019 (-): putative L-arabinose isomerase
BN138_168, 9047-9733 (-): putative L-ribulose-5-phosphate 4-epimerase
BN138_169, 9738-10412 (-): signal transduction protein, NUDIX
BN138_170, 10416-12107 (-): transporter, TC 2.A.21.3.19
BN138_171, 12141-13280 (-): putative aldose 1-epimerase
BN138_172, 13328-15247 (-): CAZyme, GH43_4
BN138_173, 15260-15685 (-): hypothetical protein
BN138_174, 15719-17497 (-): hypothetical protein
BN138_175, 17516-20698 (-): transporter, TC 1.B.14.6.2
BN138_176, 20720-22462 (-): hypothetical protein
BN138_177, 22470-25535 (-): transporter, TC 1.B.14.6.1
BN138_178, 25639-26337 (-): hypothetical protein
BN138_179, 26357-28096 (-): hypothetical protein
BN138_180, 28303-32367 (-): transcription factor, HTH_AraC,HTH_AraC,DBD-SUPERFAMILY + 0035607
BN138_181, 32595-34079 (+): CAZyme, GH43_4
BN138_182, 34112-36985 (+): CAZyme, GH51_2 + GH43_29
BN138_183, 37329-38474 (+): putative GTPbinding protein
BN138_184, 38516-39766 (-): signal transduction protein, AAA
BN138_185, 39955-40956 (+): hypothetical protein
BN138_186, 41000-41173 (+): putative transposase